MNXR184594: reaction in the MetaNetX namespace

Reaction: 4-hydroxyphenylacetonitrile + Reduced flavin + O2 = Flavin + (R)-4-hydroxymandelonitrile + H2O
Not balanced or not checked.
Compounds:
- 4-hydroxyphenylacetonitrile (MNXM3751; chebi:16667), C8H7NO, charge 0, SMILES N#CCC1=CC=C(O)C=C1
- Reduced flavin (MNXM728242; seedM:cpd21035), C12H11N4O2*, charge 0, SMILES [*]N1C2=CC(C)=C(C)C=C2NC2C(=O)NC(=O)N=C21
- O2 (MNXM735438; chebi:15379), O2, charge 0, SMILES O=O
- Flavin (MNXM729101; seedM:cpd11630), C12H9N4O2*, charge 0, SMILES [*]N1C2=CC(C)=C(C)C=C2N=C2C(=O)NC(=O)N=C21
- (R)-4-hydroxymandelonitrile (MNXM97276; metacycM:CPD-14590), C8H7NO2, charge 0, SMILES N#C[C@H](O)C1=CC=C(O)C=C1
- H2O (WATER; mnx:WATER), H2O, charge 0, SMILES [H]O[H]

The same reaction in each source database:
- ModelSEED rxn42412: O2 + 4-Hydroxybenzyl cyanide + Reduced flavin = H2O + H+ + Flavin + (R)-4-hydroxymandelonitrile
